Organism: Homo sapiens
Source: UniProt keyword, keyword

Members (166):
- ABR, AKAP13, ALS2, ANKRD27, ARFGEF1, ARFGEF2, ARFGEF3, ARHGEF1, ARHGEF10, ARHGEF10L, ARHGEF11, ARHGEF12, ARHGEF15, ARHGEF16, ARHGEF17, ARHGEF18, ARHGEF19, ARHGEF2, ARHGEF25, ARHGEF26, ARHGEF28, ARHGEF3, ARHGEF33, ARHGEF37, ARHGEF38, ARHGEF39, ARHGEF4, ARHGEF40, ARHGEF5, ARHGEF6, ARHGEF7, ARHGEF9, BCAR3, BCR, C9orf72, CCDC88A, CCDC88C, CCZ1, CYTH1, CYTH2, CYTH3, CYTH4, DENND10, DENND10P1, DENND11, DENND1A, DENND1B, DENND1C, DENND2A, DENND2B
- DENND2C, DENND2D, DENND3, DENND4A, DENND4B, DENND4C, DENND5A, DENND5B, DENND6A, DENND6B, DNMBP, DOCK1, DOCK10, DOCK11, DOCK2, DOCK3, DOCK4, DOCK5, DOCK6, DOCK7, DOCK8, DOCK9, ECT2, ECT2L, FARP1, FARP2, FBXO8, FGD1, FGD2, FGD3, FGD4, FGD5, FGD6, GAPVD1, GBF1, GDPGP1, HERC1, HPS1, HPS4, IQSEC1, KALRN, KNDC1, MADD, MCF2, MCF2L, MCF2L2, MON1A, MYCBP2, NET1, NGEF
- NUCB1, NUCB2, PLCD4, PLCE1, PLEKHG1, PLEKHG2, PLEKHG4, PLEKHG4B, PREX1, PREX2, PSD, PSD3, PSD4, RAB3IL1, RAB3IP, RABIF, RALGDS, RALGPS1, RALGPS2, RANGRF, RAP1GDS1, RAPGEF1, RAPGEF2, RAPGEF3, RAPGEF4, RAPGEF5, RAPGEF6, RAPGEFL1, RASGEF1A, RASGEF1B, RASGEF1C, RASGRF1, RASGRF2, RASGRP1, RASGRP2, RASGRP3, RASGRP4, RCC1, RCC1L, RCC2, RGL1, RGL2, RGL3, RGL4, RGP1, RIC1, RIC8A, RIC8B, RPGR, SBF1
- SBF2, SERGEF, SH3BP5, SH3BP5L, SMCR8, SOS1, SOS2, SPATA13, TAGAP, TBC1D10A, TIAM1, TIAM2, TRIO, VAV1, VAV2, VAV3

Category: Guanine-nucleotide releasing factor